ATG38 (SGD:S000004201)
Organism: Saccharomyces cerevisiae S288C
Type: Gene Ontology causal activity model

Annotated activities:
- ATG38 acts in macroautophagy [mutant phenotype: PMID 24165940]
- ATG38 has structural molecule activity [mutant phenotype: PMID 24165940]
Other statements:
- ATG38 (located in cytoplasm) [high throughput direct assay: PMID 14562095]
- ATG38 (located in phagophore assembly site) [direct assay: PMID 24165940]
- ATG38 (located in vacuolar membrane) [direct assay: PMID 24165940]
- ATG38 (part of phosphatidylinositol 3-kinase complex, class III, type I) [direct assay: PMID 24165940]